# Gpx7, glutathione peroxidase 7 (Mus musculus)

Lipid-related gene in the LIPID MAPS Proteome Database (LMP006131). Gene ID 67305. UniProt Q3TNK3.

Synonyms: 3110050F08Rik; AI327032; GPX6
Map Location: 4 C7 4
Similarity: Belongs to the glutathione peroxidase family.
GO function: glutathione peroxidase activity (IEA)
GO process: response to oxidative stress (IEA)
GO component: endoplasmic reticulum (IEA)
Domains: Glutathione peroxidase; Glutathione peroxidase active site; Glutathione peroxidase conserved site; Glutathione peroxidase Gpx7, putative; Thioredoxin-like fold